diethylene glycol
Rattus norvegicus, Comparative Toxicogenomics Database, MeSH C013484

Diethylene glycol affects the expression of mRNA:
- Hmox1 (PMID 22954530)
